N-octanoylsphing-4-enine (cpd39874) in ModelSEED biochemistry

formula C26H51NO3, charge 0; SMILES CCCCCCCCCCCCC/C=C/[C@@H](O)[C@H](CO)NC(=O)CCCCCCC; InChIKey APDLCSPGWPLYEQ-WRBRXSDHSA-N

Synonyms: C8-ceramide; Cer(d18:1/8:0); N-[(2S,3R,4E)-1,3-dihydroxyoctadec-4-en-2-yl]octanamide

ChEBI 45815

Formed in:
- H2O + N-(octanoyl)-sphing-4-enine-1-phosphate => Phosphate + N-octanoylsphing-4-enine (rxn55181)
- Cholesterol + beta-D-glucosyl-N-octanoylsphing-4E-enine <=> Cholesteryl-beta-D-glucoside + N-octanoylsphing-4-enine (rxn56893)
Consumed in:
- H2O + N-octanoylsphing-4-enine <=> Sphingoid + octanoate (rxn52021)